A compound

[Properties]
- Formula: C6H10NO4PS
- Exact mass: 223.0068
- Mol weight: 223.19

[Reactions]
- 4-Amino-5-hydroxymethyl-2-methylpyrimidine diphosphate + this compound <=> Diphosphate + Thiamin monophosphate (R03223, EC 2.5.1.3)
- ATP + 5-(2-Hydroxyethyl)-4-methylthiazole <=> ADP + this compound (R04448, EC 2.7.1.50)

[Pathways]
- Thiamine metabolism (map00730)
- Metabolic pathways (map01100)
- Biosynthesis of cofactors (map01240)

[Modules]
- Thiamine salvage pathway, HMP/HET => TMP (M00899)

[Classification]
- Phytochemical compounds > Alkaloids > Alkaloids derived from tyrosine > Thiazole alkaloids

The compound described above: 4-Methyl-5-(2-phosphooxyethyl)thiazole
KEGG compound C04327
Also called: 4-Methyl-5-(2-phosphonooxyethyl)thiazole; 5-(2-Hydroxyethyl)-4-methylthiazole phosphate; HET-P

[Cross-references]
- PubChem: 6980
- ChEBI: 17857
- KNApSAcK: C00007608
- PDB-CCD: TZP[PDBj]
- J-GLOBAL: J870.164D
